# Alagille syndrome
KEGG disease H00551
Category: Congenital malformation

Alagille syndrome (ALGS) is a multi-system hereditary disorder characterized by hepatic bile duct paucity and cardiovascular malformations including pulmonic stenosis/ peripheral pulmonary stenosis and tetralogy of Fallot. Affected individuals show typical facies and abnormal butterfly vertebrae as well. Mutations in the Notch pathway cause ALGS.

## Genes
* (ALGS1) JAG1 (jagged canonical Notch ligand 1)
* (ALGS2) NOTCH2 (notch receptor 2)

## Pathways
* Notch signaling pathway (hsa04330)

## Networks
* NOTCH signaling (nt06511)

## Drugs
* Maralixibat chloride
* Odevixibat hydrate

## Classification
* Human diseases in ICD-11 classification > 20 Developmental anomalies > Structural developmental anomalies primarily affecting one body system > Structural developmental anomalies of the liver, biliary tract, pancreas or spleen > LB20  Structural developmental anomalies of gallbladder, bile ducts or liver
* Pathway-based classification of diseases > Signal transduction > nt06511  NOTCH signaling

## Cross-references
* ICD-11: LB20.Y
* MeSH: D016738
* OMIM: 118450 610205

## References
* Richards AA and Garg V. Genetics of congenital heart disease. Curr Cardiol Rev 6:91-7 (2010) doi:10.2174/157340310791162703
* McDaniell R et al. NOTCH2 mutations cause Alagille syndrome, a heterogeneous disorder of the notch signaling pathway. Am J Hum Genet 79:169-73 (2006) doi:10.1086/505332
* Shifley ET and Cole SE. The vertebrate segmentation clock and its role in skeletal birth defects. Birth Defects Res C Embryo Today 81:121-33 (2007) doi:10.1002/bdrc.20090
